Liph, lipase, member H (Rattus norvegicus)

Lipid-related gene in the LIPID MAPS Proteome Database (LMP013627). Gene ID 681694. UniProt Q32PY2.

Alternate names: lipase member H;
Map Location: chromosome:11
EC Number: 3.1.1.-
Function: Hydrolyzes specifically phosphatidic acid (PA) to produce lysophosphatidic acid (LPA)
Similarity: Belongs to the AB hydrolase superfamily. Lipase family
Subcellular Location: Secreted. Membrane ; Peripheral membrane protein .
GO function: hydrolase activity (IEA)
GO process: lipid catabolic process (IEA)
GO component: extracellular region (IEA); membrane (IEA)
Domains: Alpha/Beta hydrolase fold; Lipase, N-terminal; Lipoprotein_lipase_LIPH; Triacylglycerol lipase family